7-hydroxy-4-trifluoromethylcoumarin
Homo sapiens, Comparative Toxicogenomics Database, MeSH C084236

Interactions in context:
- CYP1A2 protein results in increased chemical synthesis of 7-hydroxy-4-trifluoromethylcoumarin (PMID 9241656)
- Orphenadrine inhibits the reaction [CYP1A2 protein results in increased chemical synthesis of 7-hydroxy-4-trifluoromethylcoumarin] (PMID 9241656)
- CYP2B6 protein results in increased chemical synthesis of 7-hydroxy-4-trifluoromethylcoumarin (PMID 9241656)
- [CYP2B6 protein results in increased metabolism of 7-ethoxy-4-trifluoromethylcoumarin] which results in increased chemical synthesis of 7-hydroxy-4-trifluoromethylcoumarin (PMID 23850985)
- Mephenytoin inhibits the reaction [CYP2B6 protein results in increased chemical synthesis of 7-hydroxy-4-trifluoromethylcoumarin] (PMID 9241656)
- Methoxychlor inhibits the reaction [CYP2B6 protein results in increased chemical synthesis of 7-hydroxy-4-trifluoromethylcoumarin] (PMID 9241656)
- Orphenadrine inhibits the reaction [CYP2B6 protein results in increased chemical synthesis of 7-hydroxy-4-trifluoromethylcoumarin] (PMID 9241656)
- Tranylcypromine inhibits the reaction [[CYP2B6 protein results in increased metabolism of 7-ethoxy-4-trifluoromethylcoumarin] which results in increased chemical synthesis of 7-hydroxy-4-trifluoromethylcoumarin] (PMID 23850985)
- CYP2C19 protein results in increased chemical synthesis of 7-hydroxy-4-trifluoromethylcoumarin (PMID 9241656)
- CYP2E1 protein results in increased chemical synthesis of 7-hydroxy-4-trifluoromethylcoumarin (PMID 9241656)
- Orphenadrine inhibits the reaction [CYP2E1 protein results in increased chemical synthesis of 7-hydroxy-4-trifluoromethylcoumarin] (PMID 9241656)
- Silybin inhibits the reaction [UGT1A1 protein results in increased glucuronidation of 7-hydroxy-4-trifluoromethylcoumarin] (PMID 15155549)
- UGT1A1 protein results in increased glucuronidation of 7-hydroxy-4-trifluoromethylcoumarin (PMID 15155549)
- Silybin inhibits the reaction [UGT1A6 protein results in increased glucuronidation of 7-hydroxy-4-trifluoromethylcoumarin] (PMID 15155549)
- UGT1A6 protein results in increased glucuronidation of 7-hydroxy-4-trifluoromethylcoumarin (PMID 15155549)
- Silybin inhibits the reaction [UGT1A9 protein results in increased glucuronidation of 7-hydroxy-4-trifluoromethylcoumarin] (PMID 15155549)
- UGT1A9 protein results in increased glucuronidation of 7-hydroxy-4-trifluoromethylcoumarin (PMID 15155549)
- Silybin inhibits the reaction [UGT2B15 protein results in increased glucuronidation of 7-hydroxy-4-trifluoromethylcoumarin] (PMID 15155549)
- UGT2B15 protein results in increased glucuronidation of 7-hydroxy-4-trifluoromethylcoumarin (PMID 15155549)
- Silybin inhibits the reaction [UGT2B7 protein results in increased glucuronidation of 7-hydroxy-4-trifluoromethylcoumarin] (PMID 15155549)
- UGT2B7 protein results in increased glucuronidation of 7-hydroxy-4-trifluoromethylcoumarin (PMID 15155549)
